Curated chemical-gene interactions, Comparative Toxicogenomics Database
Organism: Danio rerio

The compound results in increased expression of mRNA:
- baxa, bbc3, casp3a, casp8, gadd45aa, mdm2, pidd1, pmaip1, tp53 (PMID 34214637)

The compound results in decreased expression of mRNA:
- hhex, prox1a (PMID 34214637)

Effects on cell and tissue processes:
- the compound results in increased apoptotic process, in Embryo, Nonmammalian, Liver, Hepatocytes (PMID 34214637)
- the compound affects embryonic liver development, in Embryo, Nonmammalian, Liver (PMID 34214637)
- the compound results in decreased positive regulation of organ growth, in Liver (PMID 29274910)

Compound: Aflatoxin B1 (MeSH D016604)
